# ornithine decarboxylase (SPE1, UniProt P08432)

Organism: Saccharomyces cerevisiae S288C
EC: 4.1.1.17

## Reactions catalysed
Ornithine + Hydrogen Ion => Carbon dioxide + Putrescine